# Urea Transporter/Na+ Exporter (UT/RnfD/NqrB) Superfamily (Transporter Classification Database)

The Na+ pumping NQR (3.D.5) and RNF (3.D.6) families include protein complexes of six homologous but dissimilar subunits. Two of the six subunits, NqrD and NqrE, and RnfA and RnfD are homologous to each other. However, within 3.D.5 and 3.D.6, only one of the six protein constituents, NqrB and RnfD, respectively, is homologous to Urea Transporters (UT, 1.A.28), and these are believed to be responsible for Na+ transport.
1.A.28 - The Urea Transporter (UT) Family
3.D.5 - The Na+-translocating NADH:Quinone Dehydrogenase (Na-NDH or NQR) Family